A compound

[Properties]
  Formula: C63H111N11O12
  Exact mass: 1213.8414
  Mol weight: 1214.6219

Name of this compound: Valspodar
KEGG compound C11213
Also called: SDZ PSC 833; 3'-Keto-bmt(1)-val(2)-cyclosporin A

[Comment]
  Same as: D06277

[Cross-references]
  CAS: 121584-18-7
  PubChem: 13393
  ChEBI: 8985
  NIKKAJI: J489.948B
